Capsular heptose biosynthesis

Functional roles, each with the reactions it catalyses.

D-glycero-D-manno-heptose 1,7-bisphosphate phosphatase (EC 3.1.1.-)
  rxn03919: H2O + D-Glycero-D-manno-heptose1-7-bisphosphate <=> Phosphate + D-Glycero-D-manno-heptose1-phosphate

Class: Cell Wall and Capsule > Capsular and extracellular polysacchrides